Reaction catalysed:
- NDP + alpha-D-aldose 1-phosphate = phosphate + NDP-aldose

This is EC 2.7.7.37, aldose-1-phosphate nucleotidyltransferase.
Other names: NDP-aldose phosphorylase; NDP-sugar phosphorylase; sugar-1-phosphate nucleotidyltransferase
Class: Transferases (EC 2.-.-.-) > Transferring phosphorus-containing groups (EC 2.7.-.-) > Nucleotidyltransferases (EC 2.7.7.-)
Comments:
- The enzyme works on a variety of alpha-D-aldose 1-phosphates and beta-L-aldose 1-phosphates (which have the same anomeric configuration as the former).
